sulfinoalanine decarboxylase
KEGG ortholog K01594
Symbol: CSAD
EC: 4.1.1.29

Pathways:
  Taurine and hypotaurine metabolism

Functional classification:
  Enzymes > 4. Lyases > 4.1  Carbon-carbon lyases > 4.1.1  Carboxy-lyases > 4.1.1.29  sulfinoalanine decarboxylase

Genes in model organisms:
  Homo sapiens (human): CSAD
